Remdesivir Predicted Metabolism Pathway (SMP0174554, PW176229)

Organism: Homo sapiens
Category: Metabolite Pathway / Metabolic

Description:
Metabolites of Remdesivir are predicted with biotransformer.

Proteins:
Cytochrome P450 3A4 (CYP3A4, P08684)

Compounds and other labels in the diagram:
Liver

References:
PMID 35536252, PMID 11181494, PMID 3460094, PMID 3267210